Caption: Expression pattern of genes involved in anthocyanin biosynthetic, degradation, and transport pathway. Color boxes from left to right represent genes expression level at S1, S2 and S3. PAL, phenylalanine ammonia lyase; 4CL, 4-coumarate coenzyme A ligase; C4H, cinnamate 4-hydroxylase; CHS, chalcone synthase; CHI, chalcone isomerase; F3H, flavanone 3-hydroxylase; F3’H: flavonoid 3’-monooxygenase; DFR, dihydroflavonol-4-reductase; ANS, anthocyanidin synthase; AGT, anthocyanidin 3-O-glucosyltransferase; FLS, flavonol synthase; LAR, leucoanthocyanidin reductase; ANR, anthocyanidin reductase; GST, glutathione S-transferase; ABCC, ATP-binding cassette; LAC, laccase; PPO, polyphenol oxidases; POD, class III peroxidases. Color saturation represents the normalize expression level of genes at S2 and S3 with S1 based on fold change, the color gradient on the right, ranging from blue to white to red represents low, middle, and high values of gene expression.
Paper: How the Color Fades From Malus halliana Flowers: Transcriptome Sequencing and DNA Methylation Analysis. Mei-Ling Han, et al. Front Plant Sci. 2020;11:576054. PMC7539061, F3
Pathway figure: Expression pattern of genes involved in anthocyanin biosynthetic, degradation, and transport pathway
